microRNA: hsa-miR-920
Species: Homo sapiens
Database: DIANA-TarBase

Experimentally supported targets (33):
AFAP1, AHNAK, ANKRD52, ATP5F1B, BRD4, CDC42EP3, CEBPB, CHD8, EFTUD2, EIF2S3B, EIF3B, EPHA2, H2AC6, HDGF, HEG1, HIVEP1, HOXB7, LRRC41, LSS, MAP1B, MYC, PABPC1, PRKDC, PRRC2A, SAE1,
SLFN11, TGFBR2, TIMP2, TUBA1B, UBAP2L, WNK1, ZFP36, ZNFX1
